Curated chemical-gene interactions, Comparative Toxicogenomics Database
Organism: Mus musculus

Interactions in context:
- LEPR affects the abundance of the compound (PMID 20567778)

Effects on cell and tissue processes:
- [Salicylic Acid results in decreased butyrate-CoA ligase activity] which results in decreased metabolism of the compound, in Liver, Mitochondria (PMID 19391105)

Compound: hexanoic acid (MeSH C037652)
